Psg16 (MGI:MGI:1347249)
Organism: Mus musculus
Type: Gene Ontology causal activity model

Annotated activities:
- Psg16 has no recorded molecular function [GO_REF:0000015]
Other statements:
- Psg16 (located in cell surface) [PMID 8618851]